# L20_leader regulon

Organism: Bacillus licheniformis DSM 13
Source: RegPrecise 3
Regulator type: RNA regulatory element
Size: 3 genes in 1 operons
Method: comparative genomics reconstruction; positions are relative to the first gene's start codon

Regulated operons:
Operon infC-rpmI-rplT
  Element: TATCAACAAGCAGAA... at -84 (score 79.9)
  infC (BLi03035): Translation initiation factor 3
  rpmI (BLi03034): LSU ribosomal protein L35p
  rplT (BLi03033): LSU ribosomal protein L20p

Biological process: Ribosome biogenesis
Regulator family: RF00558
Regulog: L20_leader - Bacillales
